Reaction: L-Serine + holo-SHMT <-> Enzyme-ligand complex (SABIO-RK)
MetaNetX Reaction: MNXR172833

Escherichia coli: glycine hydroxymethyltransferase (EC 2.1.2.1), glyA (P0A825). Source: Role of a conserved active site cation-pi interaction in Escherichia coli serine hydroxymethyltransferase (PMID 19883126).
  holo-SHMT + L-Serine => Enzyme-ligand complex; rate const. 23 s^-1, concentration(L-Serine) 0.0001 to 0.5 M, concentration(holo-SHMT) 3.3e-05 M, Kd(L-Serine) 0.0015 M
  holo-SHMT + L-Serine => Enzyme-ligand complex; Kd(L-Serine) 0.023 M, concentration(holo-SHMT) 3.3e-05 M, concentration(L-Serine) 0.0001 to 0.5 M, rate const. 0.55 s^-1
  holo-SHMT + L-Serine => Enzyme-ligand complex; concentration(L-Serine) 0.0001 to 0.5 M, Kd(L-Serine) 0.103 M, concentration(holo-SHMT) 3.3e-05 M, rate const. 0.66 s^-1
  holo-SHMT + L-Serine => Enzyme-ligand complex; concentration(L-Serine) 0.0001 to 0.5 M, concentration(holo-SHMT) 3.3e-05 M, Kd(L-Serine) 0.054 M, rate const. 0.84 s^-1
  L-Serine + holo-SHMT => Enzyme-ligand complex; concentration(L-Serine) 0.0001 to 0.5 M, concentration(holo-SHMT) 3.3e-05 M, Kd(L-Serine) 0.035 M, rate const. 0.6 s^-1
Plasmodium falciparum: glycine hydroxymethyltransferase (EC 2.1.2.1), SHMT (Q8I566). Source: Characterization of Plasmodium falciparum serine hydroxymethyltransferase-A potential antimalarial target (PMID 19591881).
  L-Serine + holo-SHMT => Enzyme-ligand complex; concentration(holo-SHMT) 4e-05 M, concentration(L-Serine) 5e-06 to 0.01 M, Kd(L-Serine) 0.00029 ± 3e-05 M